sphingolipid 8-(E/Z)-desaturase
Rhea reaction RHEA:46272

Enzyme classification: EC 1.14.19.29, sphingolipid 8-(E/Z)-desaturase
Equation: an N-acyl-(4R)-4-hydroxysphinganine + 2 Fe(II)-[cytochrome b5] + O2 + 2 H(+) = a (4R,8Z)-4-hydroxysphing-8-enine ceramide + 2 Fe(III)-[cytochrome b5] + 2 H2O
Participants:
- an N-acyl-(4R)-4-hydroxysphinganine [N-acylphytosphingosine]: CHEBI:31998; formula C19H38NO4R, charge 0; SMILES *C(=O)N[C@@H](CO)[C@H](O)[C@H](O)CCCCCCCCCCCCCC
- O2 [dioxygen]: CHEBI:15379; formula O2, charge 0; SMILES O=O
- 2 x Fe(II)-[cytochrome b5]: GENERIC:10438; reactive part Fe(2+) (CHEBI:29033)
- 2 x H(+) [hydron]: CHEBI:15378; formula H, charge 1; SMILES [H+]
- a (4R,8Z)-4-hydroxysphing-8-enine ceramide [N-acyl-(4R,8Z)-4-hydroxysphing-8-enine]: CHEBI:85951; formula C19H36NO4R, charge 0; SMILES *C(=O)N[C@@H](CO)[C@H](O)[C@H](O)CCC/C=C\CCCCCCCCC
- 2 x Fe(III)-[cytochrome b5]: GENERIC:10439; reactive part Fe(3+) (CHEBI:29034)
- 2 x H2O [water]: CHEBI:15377; formula H2O, charge 0; SMILES O
Reaction SMILES (left to right): *C(=O)N[C@@H](CO)[C@H](O)[C@H](O)CCCCCCCCCCCCCC.[Fe+2].[Fe+2].O=O.[H+].[H+]>>*C(=O)N[C@@H](CO)[C@H](O)[C@H](O)CCC/C=C\CCCCCCCCC.[Fe+3].[Fe+3].[H]O[H].[H]O[H]
Status: approved, chemically balanced.
Gene Ontology function: GO:0052631 sphingolipid 8-(E/Z)-desaturase activity
Cross-references: KEGG R11010

Enzymes curated in Swiss-Prot (4 proteins, 3 organisms):
- Arabidopsis thaliana (Mouse-ear cress): SLD2, Delta(8)-fatty-acid desaturase 2 (Q3EBF7; experimental; PMID:22023480); SLD1, Delta(8)-fatty-acid desaturase 1 (Q9ZRP7; experimental; PMID:22023480, PMID:9786850)
- Borago officinalis (Bourrache) (Borage): sld1, Delta(8)-fatty-acid desaturase (Q9FR82; experimental; PMID:11368168)
- Helianthus annuus (Common sunflower): sld1, Delta(8)-fatty-acid desaturase (Q43469; experimental; PMID:11171153, PMID:12203571, PMID:20575587)

Literature: PMID:11171153, PMID:15978045, PMID:19047747, PMID:10328826, PMID:12203571, PMID:12402089, PMID:17600137, PMID:22023480, PMID:20575587, PMID:11368168, PMID:9786850
